Organism: Homo sapiens
Source: Ramilowski location, location

Members (30):
- ANG, ANXA2, COL17A1, COL4A1, COL4A2, COL4A3, COL4A5, COL4A6, COL7A1, COL8A1, COL8A2, HSPG2, LAMA1, LAMA2, LAMA3, LAMA4, LAMA5, LAMB1, LAMB2, LAMB3, LAMB4, LAMC1, LAMC2, LAMC3, NID1, NID2, NTN4, SMOC1, SPARC, TINAG

Category: basement membrane